RFT1
Organism: Homo sapiens
Identifier: Q96AA3
Protein name: Man(5)GlcNAc(2)-PP-dolichol translocation protein RFT1

Regulation collected from pathway and interaction resources:
1. MYC (Myc proto-oncogene protein) activates RFT1 [SPIKE; PMID 17093053]
2. FOXP3 (Forkhead box protein P3) regulates transcription of RFT1 [HTRIdb; PMID 20554955]

Intercellular roles and location: intracellular, transmembrane